MNXR157983: Glycoursodeoxycholic acid sulfotransferase

Reaction: Glycoursodeoxycholic acid 3-sulfate + adenosine 3',5'-bisphosphate = 3'-phosphoadenylyl sulfate + glycoursodeoxycholate
Not balanced or not checked.
Compounds:
- Glycoursodeoxycholic acid 3-sulfate (MNXM1093080; biggM:gudca3s)
- adenosine 3',5'-bisphosphate (MNXM1103458; chebi:58343), C10H11N5O10P2, charge -4, SMILES NC1=NC=NC2=C1N=CN2[C@@H]1O[C@H](COP(=O)([O-])[O-])[C@@H](OP(=O)([O-])[O-])[C@H]1O
- 3'-phosphoadenylyl sulfate (MNXM1104555; chebi:58339), C10H11N5O13P2S, charge -4, SMILES NC1=NC=NC2=C1N=CN2[C@@H]1O[C@H](COP(=O)([O-])OS(=O)(=O)[O-])[C@@H](OP(=O)([O-])[O-])[C@H]1O
- glycoursodeoxycholate (MNXM162410; chebi:132030), C26H42NO5, charge -1, SMILES C[C@H](CCC(=O)NCC(=O)[O-])[C@H]1CC[C@H]2[C@@H]3[C@@H](O)C[C@@H]4C[C@H](O)CC[C@]4(C)[C@H]3CC[C@]12C

The same reaction in each source database:
- BiGG GUDCASULT (Glycoursodeoxycholic acid sulfotransferase): H+ + Adenosine 3',5'-bisphosphate + Glycoursodeoxycholic acid 3-sulfate = 3'-Phosphoadenylyl sulfate + Glycoursodeoxycholate
